RHEA:79931: a ganglioside Ac-O-7-GD1b(d18:1(4E)) = a ganglioside Ac-O-8-GD1b(d18:1(4E))

Participants:
- a ganglioside Ac-O-7-GD1b(d18:1(4E)) [β-D-galactosyl-(1→3)-N-acetyl-β-D-galactosaminyl-(1→4)-[N-acetyl-7-O-acetylneuraminosyl-(2→8)-α-N-acetylneuraminosyl-(2→3)]-β-D-galactosyl-(1→4)-β-D-glucosyl-(1↔1')-ceramide(d18:1(4E))(2−)]: CHEBI:231265; formula C69H113N4O40R, charge -2; SMILES *C(=O)N[C@@H](CO[C@@H]1O[C@H](CO)[C@@H](O[C@@H]2O[C@H](CO)[C@H](O[C@@H]3O[C@H](CO)[C@H](O)[C@H](O[C@@H]4O[C@H](CO)[C@H](O)[C@H](O)[C@H]4O)[C@H]3NC(C)=O)[C@H](O[C@]3(C(=O)[O-])C[C@H](O)[C@@H](NC(C)=O)[C@H]([C@H](O)[C@@H](CO)O[C@]4(C(=O)[O-])C[C@H](O)[C@@H](NC(C)=O)[C@H]([C@H](OC(C)=O)[C@H](O)CO)O4)O3)[C@H]2O)[C@H](O)[C@H]1O)[C@H](O)/C=C/CCCCCCCCCCCCC
- a ganglioside Ac-O-8-GD1b(d18:1(4E)) [β-D-galactosyl-(1→3)-N-acetyl-β-D-galactosaminyl-(1→4)-[N-acetyl-8-O-acetylneuraminosyl-(2→8)-α-N-acetylneuraminosyl-(2→3)]-β-D-galactosyl-(1→4)-β-D-glucosyl-(1↔1')-ceramide(d18:1(4E))(2−)]: CHEBI:231267; formula C69H113N4O40R, charge -2; SMILES *C(=O)N[C@@H](CO[C@@H]1O[C@H](CO)[C@@H](O[C@@H]2O[C@H](CO)[C@H](O[C@@H]3O[C@H](CO)[C@H](O)[C@H](O[C@@H]4O[C@H](CO)[C@H](O)[C@H](O)[C@H]4O)[C@H]3NC(C)=O)[C@H](O[C@]3(C(=O)[O-])C[C@H](O)[C@@H](NC(C)=O)[C@H]([C@H](O)[C@@H](CO)O[C@]4(C(=O)[O-])C[C@H](O)[C@@H](NC(C)=O)[C@H]([C@H](O)[C@@H](CO)OC(C)=O)O4)O3)[C@H]2O)[C@H](O)[C@H]1O)[C@H](O)/C=C/CCCCCCCCCCCCC
Reaction SMILES (left to right): *C(=O)N[C@@H](CO[C@@H]1O[C@H](CO)[C@@H](O[C@@H]2O[C@H](CO)[C@H](O[C@@H]3O[C@H](CO)[C@H](O)[C@H](O[C@@H]4O[C@H](CO)[C@H](O)[C@H](O)[C@H]4O)[C@H]3NC(C)=O)[C@H](O[C@]3(C(=O)[O-])C[C@H](O)[C@@H](NC(C)=O)[C@]([H])([C@H](O)[C@@H](CO)O[C@]4(C(=O)[O-])C[C@H](O)[C@@H](NC(C)=O)[C@]([H])([C@H](OC(C)=O)[C@H](O)CO)O4)O3)[C@H]2O)[C@H](O)[C@H]1O)[C@H](O)/C=C/CCCCCCCCCCCCC>>*C(=O)N[C@@H](CO[C@@H]1O[C@H](CO)[C@@H](O[C@@H]2O[C@H](CO)[C@H](O[C@@H]3O[C@H](CO)[C@H](O)[C@H](O[C@@H]4O[C@H](CO)[C@H](O)[C@H](O)[C@H]4O)[C@H]3NC(C)=O)[C@H](O[C@]3(C(=O)[O-])C[C@H](O)[C@@H](NC(C)=O)[C@]([H])([C@H](O)[C@@H](CO)O[C@]4(C(=O)[O-])C[C@H](O)[C@@H](NC(C)=O)[C@]([H])([C@H](O)[C@@H](CO)OC(C)=O)O4)O3)[C@H]2O)[C@H](O)[C@H]1O)[C@H](O)/C=C/CCCCCCCCCCCCC
Status: preliminary, chemically balanced.
Comment: This reaction can occur spontaneously
Specific form of: a ganglioside Ac-O-7-GD1b = a ganglioside Ac-O-8-GD1b (RHEA:79815)

Literature: PMID:23226505
